MNXR159217: Transport of Linoleyl Carnitine, Sodium Symport

Reaction: Na(+) (MNXM27) [side 1] + O-linoleyl-L-carnitine (MNXM8847) [side 1] = Na(+) (MNXM27) [side 2] + O-linoleyl-L-carnitine (MNXM8847) [side 2]
Mass and charge balanced. Transport between compartments.

The same reaction in each source database:
- BiGG LNLCCRNNAt (Transport of Linoleyl Carnitine, Sodium Symport): Sodium [extracellular] + Linoleyl carnitine [extracellular] = Sodium [cytosol] + Linoleyl carnitine [cytosol]
- VMH LNLCCRNNAt: Sodium [cytosol] + Linoleyl carnitine [cytosol] => Sodium [extracellular] + Linoleyl carnitine [extracellular]
